Possible Homo sapiens genes, matched automatically to the figure's text: RPE, TXNIP, MIR183, MIR182, MIR96, FAS

Caption: (A) Proposed pathways in rod-mediated reactivation of end-stage dormant cones in RP. (B) Txnip as a regulator of glucose metabolism to fatty acids. See text for discussion.
Paper: Two-Step Reactivation of Dormant Cones in Retinitis Pigmentosa. Wei Wang, et al. Cell Rep. ;15(2):372-385. PMC4833509, Fig. 7
Pathway figure: Two-Step Reactivation of Dormant Cones in Retinitis Pigmentosa
